CROCC2 (Homo sapiens): relations recorded in Comparative Toxicogenomics Database

CROCC2 is affected by benzo[a]pyrene [PMID 30157460].